a holo-[pyruvoyl-carrier protein] (cpd48768) in ModelSEED biochemistry

formula C14H26N3O8PR2S, charge 0; SMILES *[NH2+][C@@H](COP(=O)([O-])OCC(C)(C)[C@@H](O)C(=O)NCCC(=O)NCCS)C(*)=O

MetaCyc Holo-Pyruvoyl-Carrier-Proteins

Formed in:
- a D-valyl-[valyl-carrier protein] + an L-valyl-[valyl-carrier protein] + a (2R)-2-hydroxy-3-methylbutanoyl-[3-methyl-2-oxobutanoyl-carrier protein] + an S-lactoyl-[pyruvoyl-carrier protein] <=> 2 H+ + a holo-[3-methyl-2-oxobutanoyl-carrier protein] + a holo-[pyruvoyl-carrier protein] + a holo-[valyl-carrier protein] + D-Hiv-D-Val-L-Lac-L-Val-[valyl-carrier protein] (rxn58841)
Consumed in:
- (pyruvoyl)adenylate + a holo-[pyruvoyl-carrier protein] <=> AMP + H+ + a pyruvoyl-[pyruvoyl-carrier protein] (rxn57367)
- ATP + NADPH + Pyruvate + H+ + a holo-[pyruvoyl-carrier protein] <=> NADP + PPi + AMP + an S-lactoyl-[pyruvoyl-carrier protein] (rxn58345)